Tmx3 (MGI:MGI:2442418)
GO-CAM causal activity model. Organism: Mus musculus.

Other statements:
- Tmx3 (located in cell surface (part of platelet)) [direct assay: PMID 19995400]
- Tmx3 (located in cell surface) [sequence orthology: GO_REF:0000008]